Organism: Homo sapiens

Regulation collected from pathway and interaction resources:
1. AR (Androgen receptor) regulates transcription of [this gene product] [HTRIdb; PMID 20610535]
2. Transcription factors without a cited paper, each induces transcription of [this gene product]: GATA1 [TFactS]; GATA2 [ARACNe-GTEx, PAZAR, TFactS, DoRothEA confidence D]

Intercellular roles and location: ecm, extracellular, intracellular, receptor, secreted

Target: CPA3
Identifier: P15088
Protein name: Mast cell carboxypeptidase A